L-leucine biosynthesis in Symbiobacterium thermophilum (strain DSM 24528 / JCM 14929 / IAM 14863 / T)

Class: Amino-acid biosynthesis

Sub-pathway: L-leucine from 3-methyl-2-oxobutanoate
Step 2 of 4: 3-isopropylmalate dehydratase large subunit, gene leuC (STH2116), UniProt Q67MJ2, EC 4.2.1.33
  (2R,3S)-3-isopropylmalate = (2S)-2-isopropylmalate [RHEA:32287]
  Cofactors: [4Fe-4S] cluster
  Function: Catalyzes the isomerization between 2-isopropylmalate and 3-isopropylmalate, via the formation of 2-isopropylmaleate.
  Evidence for the pathway: by sequence model
Step 2 of 4: 3-isopropylmalate dehydratase small subunit, gene leuD (STH2115), UniProt Q67MJ3, EC 4.2.1.33
  (2R,3S)-3-isopropylmalate = (2S)-2-isopropylmalate [RHEA:32287]
  Function: Catalyzes the isomerization between 2-isopropylmalate and 3-isopropylmalate, via the formation of 2-isopropylmaleate.
  Evidence for the pathway: by sequence model
Step 3 of 4: 3-isopropylmalate dehydrogenase, gene leuB (STH3035), UniProt Q67JY2, EC 1.1.1.85
  (2R,3S)-3-isopropylmalate + NAD(+) = 4-methyl-2-oxopentanoate + CO2 + NADH [RHEA:32271]
  Cofactors: Mg(2+), Mn(2+)
  Location: Cytoplasm
  Evidence for the pathway: by sequence model
